LPS O-antigen biosynthesis in Salmonella typhi

Class: Bacterial outer membrane biogenesis

Member: Glucose-1-phosphate cytidylyltransferase, gene rfbF (STY2302), UniProt Q8Z5I4, EC 2.7.7.33
  alpha-D-glucose 1-phosphate + CTP + H(+) = CDP-D-glucose + diphosphate [RHEA:18213] PMID:15634670
  Cofactors: Mg(2+)
  Function: Involved in the biosynthesis of the tyvelose, a 3,6-dideoxyhexose found in the O-antigen of the surface lipopolysaccharides. It catalyzes the transfer of a CMP moiety from CTP to glucose 1-phosphate. This enzyme can utilize either CTP or UTP as the nucleotide donor.
Member: Putative O-antigen transporter, gene rfbX (STY2297), UniProt Q99191
  Location: Cell inner membrane; Multi-pass membrane protein
  Function: May be involved in the translocation process of the nascent O-polysaccharide molecules and/or its ligation to lipid A core units.
Member: O-antigen polymerase, gene rfc (STY1779), UniProt P0A236, EC 2.4.99.27
  n lipid-linked O-antigen repeat units = a lipid-linked O antigen + (n-1) polyisoprenyl diphosphate.
  Location: Cell inner membrane; Multi-pass membrane protein
  Evidence for the pathway: by similarity
Member: Undecaprenyl-phosphate alpha-N-acetylglucosaminyl 1-phosphate transferase, gene wecA (STY3637), UniProt Q8Z386, EC 2.7.8.33
  di-trans,octa-cis-undecaprenyl phosphate + UDP-N-acetyl-alpha-D-glucosamine = N-acetyl-alpha-D-glucosaminyl-di-trans,octa-cis-undecaprenyl diphosphate + UMP [RHEA:28090]
  Cofactors: Mg(2+), Mn(2+)
  Location: Cell inner membrane; Multi-pass membrane protein
  Evidence for the pathway: by sequence model
